MNXR184634: reaction in the MetaNetX namespace

Reaction: H(+) (MNXM1) + 2 Reduced-ferredoxins (MNXM681091) + O2 (MNXM735438) + PG(18:2(9Z,12Z)/16:0) (MNXM7975) = 2 Oxidized-ferredoxins (MNXM588581) + 1-linoleoyl-2-(3E)-hexadecenoyl-phosphatidylglycerol (MNXM7979) + 2 H2O (WATER)
Mass and charge balanced.
Compounds:
- H(+) (MNXM1; mnx:PROTON), H, charge 1, SMILES [H+]
- Reduced-ferredoxins (MNXM681091; seedM:cpd28082), Fe2S2*8, charge 5, SMILES [*][*][Fe+2]1([*][*])S[Fe+3]([*][*])([*][*])S1
- O2 (MNXM735438; chebi:15379), O2, charge 0, SMILES O=O
- PG(18:2(9Z,12Z)/16:0) (MNXM7975; chebi:89351), C40H75O10P, charge 0, SMILES CCCCC/C=C\C/C=C\CCCCCCCC(=O)OC[C@H](COP(=O)(O)OC[C@@H](O)CO)OC(=O)CCCCCCCCCCCCCCC
- Oxidized-ferredoxins (MNXM588581; seedM:cpd27757), Fe2S2*8, charge 6, SMILES [*][*][Fe+3]1([*][*])S[Fe+3]([*][*])([*][*])S1
- 1-linoleoyl-2-(3E)-hexadecenoyl-phosphatidylglycerol (MNXM7979; metacycM:CPD-2185), C40H72O10P, charge -1, SMILES CCCCC/C=C\C/C=C\CCCCCCCC(=O)OC[C@H](COP(=O)([O-])OC[C@@H](O)CO)OC(=O)C/C=C/CCCCCCCCCCCC
- H2O (WATER; mnx:WATER), H2O, charge 0, SMILES [H]O[H]

The same reaction in each source database:
- ModelSEED rxn42477: O2 + 2 H+ + 1-(9Z,12Z-octadecadienoyl)-2-hexadecanoyl-sn-glycero-3-phospho-(1'-sn-glycerol) + 2 Reduced-ferredoxins = 2 H2O + 1-(9Z,12Z-octadecadienoyl)-2-(3E-hexadecenoyl)-sn-glycero-3-phospho-(1'-sn-glycerol) + 2 Oxidized-ferredoxins
